Reaction: ATP + Kanamycin A <-> ADP + Kanamycin A 3'-phosphate (SABIO-RK)
KEGG Reaction: R01888
MetaNetX Reaction: MNXR107219
Rhea Reaction: 24259 24258 24257 24256

Enterococcus faecalis: kanamycin kinase (EC 2.7.1.95), aphA (P0A3Y5). Source: Broad spectrum aminoglycoside phosphotransferase type III from Enterococcus: overexpression, purification, and substrate specificity (PMID 8204627).
  - ATP + Kanamycin A => Kanamycin A 3'-phosphate + ADP; rate law Substrate inhibition; recombinant; pH 7.5, 37 °C; Km(Kanamycin A) 1.26e-05 ± 2.6e-06 M, kcat 1.79 ± 0.09 s^-1, concentration(Kanamycin A) 0 to 0.0025 M, kcat/Km(Kanamycin A) 1.43e+05 M^-1 s^-1, concentration(ATP) 0.001 M, Ki(Kanamycin A) 0.00638 ± 0.00167 M, concentration(unknown compound) 0.035 mg/ml
  - Kanamycin A + ATP => ADP + Kanamycin A 3'-phosphate; rate law Michaelis-Menten; recombinant; pH 7.5, 37 °C; kcat 1.76 ± 0.08 s^-1, Km(ATP) 2.77e-05 ± 3.7e-06 M, concentration(unknown compound) 0.035 mg/ml, concentration(Kanamycin A) 0.0001 M, kcat/Km(ATP) 6.37e+04 M^-1 s^-1
  - Kanamycin A + ATP => Kanamycin A 3'-phosphate + ADP; inhibited by Tobramycin; rate law Competitive inhibition; recombinant; pH 7.5, 37 °C; concentration(ATP) 0.001 M, concentration(Kanamycin A) 0 to 0.0025 M, concentration(unknown compound) 0.035 mg/ml, Ki(Tobramycin) 2e-06 M